Frustrated phagocytosis
Key event 1668, AOP-Wiki

Level of organisation: Cellular
Component: process phagocytosis (GO:0006909), object macrophage (CL:0000235), action decreased
Downstream events: Release, Cytokine; Increased, secretion of proinflammatory mediators; Increase, Reactive oxygen species
Taxa (evidence): mammals
Life stages: Adult
Sex: Unspecific

Part of:
- Frustrated phagocytosis-induced lung cancer (AOP 303, as molecular initiating event)
- Frustrated phagocytosis leads to malignant mesothelioma (AOP 409, as molecular initiating event)

How it works:
Phagocytosis is the first line of defence of the organism against foreign matter and therefore is essential for the maintenance of the homeostasis [1]. This process, mainly performed by macrophages, is dividing in two steps, first after recognition and internalization of the foreign matter, the phagosome is formed, and second, this structure is mature in a degradative compartment [1].
In the lung tissue, macrophages located in the alveolar space are involved in the clearance of foreign matter inhaled. After phagocytosis, cells migrate out of the alveolar space via the mucociliary escalator or the lymphatic system.
High aspect ratio nanoparticles (HARN) are particles with a ratio length – diameter ≥ 3 [2] [3]. Their fibre-shaped, similar to asbestos, is causing concern about their toxicity [4]. HARN include nanotubes, nanorods, nanowires and nanofibers in which carbon nanotubes (CNTs) are the most known and studied. CNT could enter in cells and interact with mitotic spindles as well as nuclei [5]. Macrophages try to phagocytose these particles, however the phagocytosis if incomplete leading to a frustrated phagocytosis. Consequently, the foreign matter is retained in the body because it cannot be cleared by macrophages [6].

How it is measured or detected:
Using in vitro cell models, such as macrophages or epithelial cells, the analysis of interaction between HARN and cells could be performed in time-lapse microscopy [7] or backscatter electron microscopy [8].
The frustrated phagocytosis could be measure by different type of microscopy analysis allowing a direct measurement. For examples, time-lapse video microscopy [7], light microscopy [9], scanning electron microscopy [6, 9], bright-field microscopy [8] and backscatter electron microscopy [8] are used in the literature.
The analysis of phagocytic receptor expression such as MARCO, MSR-1, CD36, TLR4 is an indirect measurement [6].
The study of the capacity of macrophages to complete phagocytosis process could be performed in vitro using different type of macrophage cell lines (THP-1, NR8383, RAW267) and analysis by microscopy or gene expression or in vivo after exposure of rodents to different type of high aspect ratio nanoparticles and analysis of the remaining quantity of material in the body or the ability of macrophages to phagocyte foreign matter.

Taxonomic applicability:
The frustrated phagocytosis of high aspect ratio particle can occur in mammals, male or female, and is generally measured in adults.

References:
1. Montano F, Grinstein S, Levin R. Quantitative Phagocytosis Assays in Primary and Cultured Macrophages. 2018;1784:151-63; doi: 10.1007/978-1-4939-7837-3_15.
2. safenano.org.
3. Oberdorster G, Oberdorster E, Oberdorster J. Concepts of nanoparticle dose metric and response metric. 2007;115 6:A290; doi: 10.1289/ehp.115-1892118.
4. Donaldson K, Poland CA. Inhaled nanoparticles and lung cancer - what we can learn from conventional particle toxicology. 2012;142:w13547; doi: 10.4414/smw.2012.13547.
5. Sargent LM, Shvedova AA, Hubbs AF, Salisbury JL, Benkovic SA, Kashon ML, et al. Induction of aneuploidy by single-walled carbon nanotubes. 2009;50 8:708-17; doi: 10.1002/em.20529.
6. Sweeney S, Grandolfo D, Ruenraroengsak P, Tetley TD. Functional consequences for primary human alveolar macrophages following treatment with long, but not short, multiwalled carbon nanotubes. International journal of nanomedicine. 2015;10:3115-29; doi: 10.2147/IJN.S77867.
7. Padmore T, Stark C, Turkevich LA, Champion JA. Quantitative analysis of the role of fiber length on phagocytosis and inflammatory response by alveolar macrophages. Biochimica et biophysica acta. 2017;1861 2:58-67; doi: 10.1016/j.bbagen.2016.09.031.
8. Schinwald A, Donaldson K. Use of back-scatter electron signals to visualise cell/nanowires interactions in vitro and in vivo; frustrated phagocytosis of long fibres in macrophages and compartmentalisation in mesothelial cells in vivo. Particle and fibre toxicology. 2012;9:34; doi: 10.1186/1743-8977-9-34.
9. Murphy FA, Schinwald A, Poland CA, Donaldson K. The mechanism of pleural inflammation by long carbon nanotubes: interaction of long fibres with macrophages stimulates them to amplify pro-inflammatory responses in mesothelial cells. Particle and fibre toxicology. 2012;9:8; doi: 10.1186/1743-8977-9-8.
10. Donaldson K, Murphy FA, Duffin R, Poland CA. Asbestos, carbon nanotubes and the pleural mesothelium: a review of the hypothesis regarding the role of long fibre retention in the parietal pleura, inflammation and mesothelioma. 2010;7:5; doi: 10.1186/1743-8977-7-5.